TLR6 (Homo sapiens): relations recorded in Comparative Toxicogenomics Database
Pathway Commons computed the links between genes from records about chemicals. Many just mean that two genes share a chemical or a treatment in the cited papers.

TLR6 changes the state of MAPK8 [PMID 30935901].
TLR6 controls expression of MUC5AC [PMID 30935901].
TLR6 is affected by 2,2',4,4',5,5'-hexachlorobiphenyl [PMID 23146750]; 2,2',4,4'-Tetrabromodiphenyl ether [PMID 23146750]; 3,3',4,4',5-pentachlorobiphenyl [PMID 23146750]; Arsenic [PMID 27838757]; BKM120 [PMID 36139627]; O-methyleugenol [PMID 32234424]; Silver [PMID 22342292]; Zinc deficiency [PMID 16979875]; aflatoxin B1 [PMID 32234424]; all-trans-retinoic acid [PMID 33167477]; benzene [PMID 33064461]; benzo[a]pyrene [PMID 22228805, 32234424]; bisphenol A [PMID 23146750]; butyric acid [PMID 15196572]; cadmium selenide [PMID 22342292]; ceric oxide [PMID 24821434]; cyclosporin A [PMID 20106945]; ethylparaben [PMID 37690743]; fullerene [PMID 22342292]; metformin [PMID 29309887]; nickel atom [PMID 23195993]; o-anisidine [PMID 28089782]; paclitaxel [PMID 29309887]; parthenolide [PMID 16921510]; perfluorooctanoic acid [PMID 23146750].
TLR6 is affected by phorbol 13-acetate 12-myristate [PMID 16979875]; sodium arsenite [PMID 21925251]; sotorasib [PMID 36139627]; sulforaphane [PMID 26833863, 31838189]; titanium dioxide [PMID 22342292]; trametinib [PMID 36139627]; urethane [PMID 28818685].